4-chloro-N-(2-(2-thienyl)imidazo(1,2-a)pyridin-3-yl)benzamide
Homo sapiens, Comparative Toxicogenomics Database, MeSH C000609924

Interactions in context:
- 4-chloro-N-(2-(2-thienyl)imidazo(1,2-a)pyridin-3-yl)benzamide results in increased activity of [GABRA4 protein binds to GABRB3 binds to GABRD protein] (PMID 29038840)
